Dimethylallyl diphosphate biosynthesis in Methylocella silvestris (strain DSM 15510 / CIP 108128 / LMG 27833 / NCIMB 13906 / BL2)

Class: Isoprenoid biosynthesis

Sub-pathway: dimethylallyl diphosphate from (2E)-4-hydroxy-3-methylbutenyl diphosphate
Step 1 of 1: 4-hydroxy-3-methylbut-2-enyl diphosphate reductase, gene ispH (Msil_3225), UniProt B8EQB9, EC 1.17.7.4
  isopentenyl diphosphate + 2 oxidized [2Fe-2S]-[ferredoxin] + H2O = (2E)-4-hydroxy-3-methylbut-2-enyl diphosphate + 2 reduced [2Fe-2S]-[ferredoxin] + 2 H(+) [RHEA:24488]
  dimethylallyl diphosphate + 2 oxidized [2Fe-2S]-[ferredoxin] + H2O = (2E)-4-hydroxy-3-methylbut-2-enyl diphosphate + 2 reduced [2Fe-2S]-[ferredoxin] + 2 H(+) [RHEA:24825]
  Cofactors: [4Fe-4S] cluster
  Evidence for the pathway: by sequence model
